γ-aminobutyraldehyde dehydrogenase (NAD/NADP-dependent betaine aldehyde dehydrogenase, betB, UniProt B7V5R4)

Organism: Pseudomonas aeruginosa LESB58
EC: 1.2.1.8
Copies in the complex: 4

Reactions catalysed:
4-Aminobutyraldehyde + Water + NAD => Hydrogen Ion + NADH + γ-Aminobutyric acid

Function:
Involved in the biosynthesis of the osmoprotectant glycine betaine. Catalyzes the reversible oxidation of betaine aldehyde to the corresponding acid.